Organism: Homo sapiens

Regulation collected from pathway and interaction resources:
1. FOXP3 (Forkhead box protein P3) regulates transcription of [this gene product] [HTRIdb; PMID 20554955]

Intercellular roles and location: intracellular

Target: ZNF770
Identifier: Q6IQ21
Protein name: Zinc finger protein 770